Pathway figure: CGAS-STING Pathway - Implications for Systemic Lupus Erythematosus
Paper: Regulation of cGAS-STING Pathway - Implications for Systemic Lupus Erythematosus. Audrey M. Hagiwara, et al. Rheumatol Immunol Res. 2021 Sep;2(3):173-184. PMC9524788, F1
Possible Homo sapiens genes, matched automatically to the figure's text: SLC19A1, CGAS, CDK1, TBK1, IRF3

Caption: Overview of the cGAS-STING pathway. cGAS activity can be negatively regulated via phosphorylation of Serine 291 by CDK1 and AKT, triggering sequestration of cGAS to histone. cGAS binding to PIP2 also restricts its ability to interact with and sense free cytosolic DNA. Untethered cGAS may freely bind cytosolic viral, mitochondrial, bacterial, or damaged nuclear DNA and form homodimers to generate cGAMP. cGAMP generated this way or transported into the cytosol via transporter proteins SLC19A1, P2RX7, or LRRC8A:C bind to and activate STING, which then homodimerizes and translocates to the Golgi. cGAMP-bound STING homodimers recruit TBK1, which drives STING phosphorylation at Serine 366 to initiate IRF3 and IKK/NFκB phosphorylation, nuclear translocation, and transcription of the interferon-driven immune response. AMP, adenosine monophosphate; CDK1, cyclin-dependent kinase 1; cGAMP, 2′3′-cyclic guanosine monophosphate (GMP)-adenosine monophosphate (AMP); cGAS, cyclic GMP-AMP synthase; IFN, interferon; IRF3, IFN response factor 3; IKK, IκB kinase; LRRC8A:C, leucine-rich repeat-containing protein 8A:C; NFκB, nuclear factor kappa-light-chain-enhancer of activated B cells; P2RX7, P2X purinoceptor 7; PIP2, phosphatidylinositol; STING, stimulator of IFN genes; TBK1, tank-binding kinase 1. Figure created with Biorender.com.
